MNXR201905: reaction in the MetaNetX namespace

Reaction: adenosine 3',5'-bisphosphate (MNXM1103458) [side 1] + AMP (MNXM728294) [side 2] = adenosine 3',5'-bisphosphate (MNXM1103458) [side 2] + AMP (MNXM728294) [side 1]
Mass and charge balanced. Transport between compartments.
Compounds:
- adenosine 3',5'-bisphosphate (MNXM1103458; chebi:58343), C10H11N5O10P2, charge -4, SMILES NC1=NC=NC2=C1N=CN2[C@@H]1O[C@H](COP(=O)([O-])[O-])[C@@H](OP(=O)([O-])[O-])[C@H]1O
- AMP (MNXM728294; chebi:456215), C10H12N5O7P, charge -2, SMILES NC1=NC=NC2=C1N=CN2[C@@H]1O[C@H](COP(=O)([O-])[O-])[C@@H](O)[C@H]1O

The same reaction in each source database:
- Rhea 73451: adenosine 3',5'-bisphosphate(in) + AMP(out) = adenosine 3',5'-bisphosphate(out) + AMP(in)
